ASNSP1 (Homo sapiens): relations recorded in Comparative Toxicogenomics Database

ASNSP1 is affected by silicon dioxide [PMID 34973136]; sodium arsenite [PMID 29301061].